probable aminopeptidase pepB (PA2939); also called pepB

Organism: Pseudomonas aeruginosa PAO1
Location: Extracellular
General function: protein secretion by the type II secretion system, protein transport by the Sec complex, proteolysis

Reactions
Water => Amino-Acids-20

Gene Ontology
Process: protein secretion by the type II secretion system; protein transport by the Sec complex; proteolysis